A compound

## Properties
Formula: C11H8O5
Exact mass: 220.0372
Mol weight: 220.18

The compound described above: Purpurogallin
KEGG compound C09964

## Cross-references
CAS: 569-77-7
PubChem: 12150
ChEBI: 8647
KNApSAcK: C00003013
PDB-CCD: TIY[PDBj]
J-GLOBAL: J20.746B
